Regulon: LexA regulon
Species: Oceanicola batsensis HTCC2597
Database: RegPrecise 3
Biological process: SOS response
Effector: DNA damage
Regulator family: LexA
Regulator locus tag: OB2597_01402
Regulog: LexA - Rhodobacterales
Regulator type: Transcription factor
Regulation mode: repressor
Size: 10 genes in 8 operons
Method: comparative genomics reconstruction; positions are relative to the first gene's start codon

Regulated operons:
- dnaE2. Site: GAACAAAACGTGAAT at -48 (score 0.3). Genes: dnaE2 (OB2597_14496): DNA polymerase III alpha subunit (EC 2.7.7.7).
- imuB. Site: GAACGTAAAAGGAAC at -27 (score 1.4). Genes: imuB (OB2597_10771): DNA polymerase-like protein PA0670.
- lexA. Site: ACACAAAACATGAAC at -63 (score 0.4). Genes: lexA (OB2597_01402): SOS-response repressor and protease LexA (EC 3.4.21.88).
- ruvC-ruvA-ruvB. Site: GTTCACTATTCGTGC at -61 (score 4.7). Genes: ruvC (OB2597_15620): Crossover junction endodeoxyribonuclease RuvC (EC 3.1.22.4); ruvA (OB2597_15625): Holliday junction DNA helicase RuvA; ruvB (OB2597_15630): Holliday junction DNA helicase RuvB.
- uvrA. Site: GTTCGCGCAATGTTC at -80 (score 4.8). Genes: uvrA (OB2597_01212): Excinuclease ABC subunit A.
- PF04055. Site: GTTCTCTTAATGTTC at -27 (score 5). Genes: PF04055 (OB2597_03227): Radical SAM domain protein.
- recA. Sites: GTTCTTCTTTTGGTC at -91 (score 4.9); GAACAAGAGGCGAAC at -68 (score 1). Genes: recA (OB2597_01672): Recombinase A.
- PF06319. Site: GTTCACTAAATGTTC at -26 (score 4.6). Genes: PF06319 (OB2597_02052): Transcription elongation factor.
